MYH11 (myosin, heavy chain 11, smooth muscle)
Signalling relations curated in SPIKE. Organism: Homo sapiens.

Member of: MHC (family)
Interacts with: APC (Y2H) [PMID 20936779]; WRAP73 (Y2H) [PMID 17145710]; DAXX (Y2H) [PMID 20936779]; GRB2 (Y2H) [PMID 20936779]